CTH (cystathionase (cystathionine gamma-lyase))
Signalling relations curated in SPIKE. Organism: Homo sapiens.

- Upstream: ATM regulates (effect not stated) CTH by phosphorylation [Matsuoka 2007, PMID 17525332]
- Interacts with: CTH (Y2H) [PMID 16189514]; CTH (Y2H) [PMID 16189514]; YWHAZ [PMID 15161933]